Thiadiazoles
Homo sapiens, Comparative Toxicogenomics Database, MeSH D013830

Interactions in context:
- Thiadiazoles analog results in increased carbamoylation of and results in decreased activity of LIPA protein (PMID 20557099)

Effects on cell and tissue processes:
- Thiadiazoles results in increased apoptotic DNA fragmentation, in MCF-7 Cells (PMID 28235427)
- Thiadiazoles results in increased apoptotic process, in MCF-7 Cells (PMID 28235427)
- Thiadiazoles results in decreased cell population proliferation, in MCF-7 Cells (PMID 28235427)
